STK38
Organism: Homo sapiens
Modification: phosphorylation
Protein name: Serine/threonine-protein kinase 38

Substrates and sites (the sources may list a subunit or partner of the modifying enzyme):
1. AAK1: Ser637 [REACH, SIGNOR; PMID 22445341]
2. CDC25A: Ser76 [REACH, SIGNOR, Sparser; PMID 25936524, 28680535, 32537488]
3. CDKN1A: Ser146 [SIGNOR; PMID 21262772]
4. HEY1: Ser68 [REACH, RLIMS-P, SIGNOR, Sparser; PMID 27129302]
5. KIF23: Ser716 [PhosphoSite]; Ser814 [PhosphoSite]
6. PANX2: Ser514 [SIGNOR; PMID 22445341]
7. PI4KB: Ser277 [PhosphoSite, SIGNOR; PMID 22445341]
8. RAB11FIP5: Ser307 [SIGNOR; PMID 22445341]
9. RAB3IP: Ser288 [HPRD, PhosphoSite, REACH, SIGNOR, Sparser; PMID 22445341]
10. STK38: Thr74 [HPRD, KEA, PhosphoSite, SIGNOR; PMID 12493777]; Ser281 [HPRD, KEA, PhosphoSite, RLIMS-P, SIGNOR, phosphoELM; PMID 12493777, 16314523, 26387716]; Thr444 [HPRD, KEA, PhosphoSite, RLIMS-P, SIGNOR, phosphoELM; PMID 12493777, 12840024]
11. XPO1: Ser1055 [PhosphoSite, REACH, SIGNOR; PMID 31544310, 33082313]
12. YAP1: Ser61 [PhosphoSite]; Ser109 [PhosphoSite, SIGNOR; PMID 25601544]; Ser127 [PhosphoSite, SIGNOR; PMID 25601544]; Ser164 [PhosphoSite]